L-lysine biosynthesis via DAP pathway in Helicobacter acinonychis (strain Sheeba)

Class: Amino-acid biosynthesis

Sub-pathway: (S)-tetrahydrodipicolinate from L-aspartate
Step 3 of 4: 4-hydroxy-tetrahydrodipicolinate synthase, gene dapA (Hac_1117), UniProt Q17WU7, EC 4.3.3.7
  L-aspartate 4-semialdehyde + pyruvate = (2S,4S)-4-hydroxy-2,3,4,5-tetrahydrodipicolinate + H2O + H(+) [RHEA:34171]
  Location: Cytoplasm
  Evidence for the pathway: by sequence model
Step 4 of 4: 4-hydroxy-tetrahydrodipicolinate reductase, gene dapB (Hac_0897), UniProt Q17XF1, EC 1.17.1.8
  (S)-2,3,4,5-tetrahydrodipicolinate + NAD(+) + H2O = (2S,4S)-4-hydroxy-2,3,4,5-tetrahydrodipicolinate + NADH + H(+) [RHEA:35323]
  (S)-2,3,4,5-tetrahydrodipicolinate + NADP(+) + H2O = (2S,4S)-4-hydroxy-2,3,4,5-tetrahydrodipicolinate + NADPH + H(+) [RHEA:35331]
  Location: Cytoplasm
  Evidence for the pathway: by sequence model

Sub-pathway: LL-2,6-diaminopimelate from (S)-tetrahydrodipicolinate (succinylase route)
Step 3 of 3: Succinyl-diaminopimelate desuccinylase, gene dapE (Hac_1507), UniProt Q17VU8, EC 3.5.1.18
  N-succinyl-(2S,6S)-2,6-diaminopimelate + H2O = (2S,6S)-2,6-diaminopimelate + succinate [RHEA:22608]
  Cofactors: Zn(2+), Co(2+)
  Evidence for the pathway: by sequence model
